MNXR178321: RXN-9258.c

Reaction: (+)-heliannuol K = (-)-curcuhydroquinone
Not balanced or not checked.
Compounds:
- (+)-heliannuol K (MNXM169445; seedM:cpd28813)
- (-)-curcuhydroquinone (MNXM169473; seedM:cpd28804)

The same reaction in each source database:
- ModelSEED rxn28459 (RXN-9258.c): (-)-curcuhydroquinone = (+)-heliannuol K
